Molecular mechanisms and principal regulatory pathways governing ferroptosis in IECs involve three core metabolic axes: the amino acid/GSH pathway, the lipid peroxidation cascade, and the iron homeostasis network
Intestinal Epithelial Cell Ferroptosis in Ulcerative Colitis: Pathogenesis, Signaling Networks, and Therapeutic Implications. Zhi-qiang Zhao, et al. Curr Med Sci. 2026 May 19;46(3). PMC13314903, F2

The molecular mechanisms and principal regulatory pathways governing ferroptosis in IECs involve three core metabolic axes: the amino acid/GSH pathway, the lipid peroxidation cascade, and the iron homeostasis network. These processes are coordinately regulated through integrated signaling circuits and transcriptional regulators. The key molecular determinants and signaling networks modulating IEC ferroptosis in UC pathogenesis: ACSL4, lipid metabolic enzymes that provide the “fuel” for ferroptosis; AKT, the central integrator of cellular signaling networks; AMPK, the master regulator of cellular energy homeostasis; GSH, the ubiquitous intracellular reductant; GPX4, precisely scavenging lipid peroxides to inhibit ferroptosis; HO-1, the rate-limiting enzyme in heme metabolism; mTORC1, a sophisticated activation mechanism that integrates convergent inputs from the AKT and AMPK signaling pathways; Nrf2, the master regulator of the cellular antioxidant response; PI3K, the master regulator of cellular growth signaling

Text mining of the figure suggests these Homo sapiens genes: SLC3A2, GPX4, SLC40A1, PNCK, TEC, CGAS, SLC6A14, ACSL4, CA9
